ZNF420: pathway-derived functional interactions
Reactome functional interaction network. Organism: Homo sapiens.

- ZNF420 inhibits (-) and is acted on by [activation, inhibition] TP53.
- ZNF420 is acted on by [catalysis] ATM.
- ZNF420 is acted on by [expression control] SIX5.